MNXR205554: reaction in the MetaNetX namespace

Reaction: Apocytochrome-C (MNXM1563751) [side 1] = Apocytochrome-C (MNXM1563751) [side 2]
Mass and charge balanced. Transport between compartments.
Compounds:
- Apocytochrome-C (MNXM1563751; vmhM:M01358), C8H12N4O4S2*4, charge 0, SMILES [*]NC(=O)[C@H](CS)NC([*])=O.[*]NC(=O)[C@H](CS)NC([*])=O

The same reaction in each source database:
- VMH HMR_5227: Apocytochrome-C [cytosol] => Apocytochrome-C [mitochondrion]
- VMH HMR_5228: Apocytochrome-C [cytosol] => Apocytochrome-C [lysosome]
